Organism: Rattus norvegicus
Source: CORUM 5.0

Subunits:
- Aaas
- Nup107
- Nup133
- Nup153
- Nup155
- Nup160
- Nup188
- Nup205
- Nup210
- Nup214
- Nup35
- Nup37
- Nup42
- Nup43
- Nup50
- Nup54
- Nup58
- Nup62
- Nup85
- Nup88
- Nup93
- Nup98
- Pom121
- Rae1
- Ranbp2
- Sec13
- Seh1l
- Tpr

Complex: Nuclear pore complex